eNoSC (eNoSC energy-dependent nucleolar silencing complex)
Signalling relations curated in SPIKE. Organism: Homo sapiens.
The complex includes also RRP8 ribosomal RNA processing 8, methyltransferase, homolog (yeast)

Complex with members: RRP8, SIRT1, SUV39H1